SCIN: pathway-derived functional interactions
Reactome functional interaction network. Organism: Homo sapiens.

- SCIN is acted on by [catalysis] CASP3.